EC 1.1.3.7: aryl-alcohol oxidase (BRENDA) (part 2 of 5)
Reaction: an aromatic primary alcohol + O2 = an aromatic aldehyde + H2O2

Saparrata, M.C.; Guillen, F. Ligninolytic ability and potential biotechnology applications of the south american fungus Pleurotus laciniatocrenatus (2005), Folia Microbiol. (Praha), 50, 155-160.
Organisms: Pleurotus laciniatocrenatus
Natural substrates and products: veratryl alcohol + O2 -> veratryl aldehyde + H2O2
Substrates and products: a ligninolytic enzyme
Metals and ions: no activation or induction by supplementation of CuSO4
Activators (+): enzyme is induced by glucose depletion, no activation or induction by supplementation of vanillic acid
Inhibitors (-): glucose suppresses enzyme expression
Localisation: extracellular
Source tissue: solid-state fermentation culture on Eucalyptus globulus wood chips
pH optimum: 6 (assay at)
Temperature optimum: 25 °C (assay at)

Madhurendr, M.; Prasad, N. Veratryl alcohol oxidase and laccase activity in Pleurotus spp (2005), J. Plant Biol., 32, 129-132.
Organisms: Lentinus sajor-caju, Pleurotus ostreatus
Substrates and products: veratryl alcohol + O2 -> veratryl aldehyde + H2O2 [Pleurotus ostreatus, Lentinus sajor-caju]
Localisation: extracellular [Pleurotus ostreatus, Lentinus sajor-caju]
Names used: VAO [Pleurotus ostreatus, Lentinus sajor-caju]; veratryl alcohol oxidase [Pleurotus ostreatus, Lentinus sajor-caju]

Ruiz-Duenas, F.J.; Ferreira, P.; Martinez, M.J.; Martinez, A.T. In vitro activation, purification, and characterization of Escherichia coli expressed aryl-alcohol oxidase, a unique H2O2-producing enzyme (2006), Protein Expr. Purif., 45, 191-199.
Organisms: Pleurotus eryngii
Protein: aao (O94219) (precursor; gene aao)
Natural substrates and products: the enzyme provides H2O2 for fungal degradation of lignin
Substrates and products: 2,4-hexadien-1-ol + O2 -> 2,4-hexadienal + H2O2; 3-anisyl alcohol + O2 -> 3-anisyl aldehyde + H2O2; 4-anisyl alcohol + O2 -> 4-anisyl aldehyde + H2O2; benzyl alcohol + O2 -> benzaldehyde + H2O2; oxidation of aromatic and aliphatic polyunsaturated primary alcohols by wild-type and recombinant enzymes, overview; veratryl alcohol + O2 -> veratryl aldehyde + H2O2
Cofactors: FAD (a flavoenzyme)
KM: 0.028 mM for 4-anisyl alcohol (pH 8.0, 25°C, recombinant enzyme from Emericella nidulans); 0.037 mM for 4-anisyl alcohol (pH 8.0, 25°C, recombinant enzyme from Escherichia coli); 0.04 mM for 4-anisyl alcohol (pH 8.0, 25°C, wild-type enzyme); 0.092 mM for 2,4-hexadien-1-ol (pH 8.0, 25°C, recombinant enzyme from Emericella nidulans); 0.12 mM for 2,4-hexadien-1-ol (pH 8.0, 25°C, recombinant enzyme from Escherichia coli); 0.22 mM for 3-anisyl alcohol (pH 8.0, 25°C, wild-type enzyme); 0.269 mM for 3-anisyl alcohol (pH 8.0, 25°C, recombinant enzyme from Escherichia coli); 0.293 mM for 3-anisyl alcohol (pH 8.0, 25°C, recombinant enzyme from Emericella nidulans); 0.41 mM for veratryl alcohol (pH 8.0, 25°C, wild-type enzyme); 0.541 mM for veratryl alcohol (pH 8.0, 25°C, recombinant enzyme from Escherichia coli); 0.59-1 mM for veratryl alcohol (pH 8.0, 25°C, recombinant enzyme from Emericella nidulans); 0.758 mM for benzyl alcohol (pH 8.0, 25°C, recombinant enzyme from Emericella nidulans); 0.84 mM for benzyl alcohol (pH 8.0, 25°C, wild-type enzyme); 0.873 mM for benzyl alcohol (pH 8.0, 25°C, recombinant enzyme from Escherichia coli)
Specific activity: 96 µmol/min/mg (purified recombinant enzyme from Escherichia coli)
Post-translational modification: glycoprotein
Subunits: x * 61847, recombinant enzyme from Escherichia coli, mass spectrometry, x * 69114, wild-type enzyme, mass spectrometry, x * 69792, recombinant enzyme from Emericella nidulans, mass spectrometry
Molecular weight: 61847 Da (x * 61847, recombinant enzyme from Escherichia coli, mass spectrometry, x * 69114, wild-type enzyme, mass spectrometry, x * 69792, recombinant enzyme from Emericella nidulans, mass spectrometry); 69114 Da (x * 61847, recombinant enzyme from Escherichia coli, mass spectrometry, x * 69114, wild-type enzyme, mass spectrometry, x * 69792, recombinant enzyme from Emericella nidulans, mass spectrometry); 69792 Da (x * 61847, recombinant enzyme from Escherichia coli, mass spectrometry, x * 69114, wild-type enzyme, mass spectrometry, x * 69792, recombinant enzyme from Emericella nidulans, mass spectrometry)
pH optimum: 8 (assay at)
Temperature optimum: 25 °C (assay at)
Cloning: gene aao, expression of FLAG1-tagged enzyme in Escherichia coli strain W3110, the non-glycosylated recombinant enzyme is successfully activated in vitro after Escherichia coli expression in form of inclusion bodies, expression iand glycosylation of the enzyme in Emericella nidulans strain IJFM A729
Purification: recombinant FLAG1-tagged enzyme in Escherichia coli strain W3110 solubilized from inclusion bodies 9.6fold by anion exchange chromatography
Renaturation: the non-glycosylated recombinant enzyme is successfully activated in vitro after Escherichia coli expression in form of inclusion bodies

Michalski, C.; Mohagheghi, H.; Nimtz, M.; Pasteels, J.; Ober, D. Salicyl alcohol oxidase of the chemical defense secretion of two chrysomelid leaf beetles: Molecular and functional characterization of two new members of the GMC oxidoreductase gene family (2008), J. Biol. Chem., 283, 19219-19228.
Organisms: Chrysomela populi, Chrysomela tremula
Protein: sao (B4F335) [Chrysomela populi]; sao (B4F334) (sao (B4F334): encoded by sao gene) [Chrysomela tremula]
Reaction and mechanism: an aromatic primary alcohol + O2 = an aromatic aldehyde + H2O2 (belongs to the GMC oxidoreductase family (GMC: glucose-methanol-choline)) [Chrysomela tremula, Chrysomela populi]
Natural substrates and products: 2-hydroxybenzyl alcohol + O2 -> 2-hydroxybenzaldehyde + H2O2 (essential for the activation of the plant derived precursor salicin) [Chrysomela tremula, Chrysomela populi]
Substrates and products: 2-hydroxybenzyl alcohol + O2 -> 2-hydroxybenzaldehyde + H2O2 [Chrysomela tremula, Chrysomela populi]; 2-hydroxybenzyl alcohol + O2 -> 2-hydroxybenzaldehyde + H2O2 (i.e. salicyl alcohol) [Chrysomela tremula, Chrysomela populi]; 2-methoxybenzyl alcohol + O2 -> 2-methoxybenzylaldehyde + H2O (recombinant enzyme shows 2.3% of the activity with 2-hydroxybenzyl alcohol) [Chrysomela tremula]; 2-methoxybenzyl alcohol + O2 -> 2-methoxybenzylaldehyde + H2O (recombinant enzyme shows 3.2% of the activity with 2-hydroxybenzyl alcohol, native enzyme shows 14% of the activity with 2-hydroxybenzyl alcohol) [Chrysomela populi]; 2-methylbenzyl alcohol + O2 -> 2-methylbenzylaldehyde + H2O (recombinant enzyme shows 19.1% of the activity with 2-hydroxybenzyl alcohol, native enzyme shows 21% of the activity with 2-hydroxybenzyl alcohol) [Chrysomela populi]; 2-methylbenzyl alcohol + O2 -> 2-methylbenzylaldehyde + H2O (recombinant enzyme shows 21.9% of the activity with 2-hydroxybenzyl alcohol) [Chrysomela tremula]; 2-phenylethyl alcohol + O2 -> 2-phenylacetaldehyde + H2O (recombinant enzyme shows 1.2% of the activity with 2-hydroxybenzyl alcohol) [Chrysomela tremula]; 2-phenylethyl alcohol + O2 -> 2-phenylacetaldehyde + H2O (recombinant enzyme shows 3.8% of the activity with 2-hydroxybenzyl alcohol, native enzyme shows 21% of the activity with 2-hydroxybenzyl alcohol) [Chrysomela populi]; 3-hydroxybenzyl alcohol + O2 -> 3-hydroxybenzaldehyde + H2O2 (recombinant enzyme shows 13.1% of the activity with 2-hydroxybenzyl alcohol, native enzyme shows less than 10% of the activity with 2-hydroxybenzyl alcohol) [Chrysomela populi]; 3-hydroxybenzyl alcohol + O2 -> 3-hydroxybenzaldehyde + H2O2 (recombinant enzyme shows 16.2% of the activity with 2-hydroxybenzyl alcohol) [Chrysomela tremula]; 3-methoxybenzyl alcohol + O2 -> 3-methoxybenzylaldehyde + H2O2 (recombinant enzyme shows 1% of the activity with 2-hydroxybenzyl alcohol) [Chrysomela tremula]; 4-hydroxybenzyl alcohol + O2 -> 4-hydroxybenzaldehyde + H2O2 (recombinant enzyme shows 2.7% of the activity with 2-hydroxybenzyl alcohol) [Chrysomela tremula]; benzyl alcohol + O2 -> benzaldehyde + H2O2 (recombinant enzyme shows 12.2% of the activity with 2-hydroxybenzyl alcohol, native enzyme shows 23% of the activity with 2-hydroxybenzyl alcohol) [Chrysomela populi]; benzyl alcohol + O2 -> benzaldehyde + H2O2 (recombinant enzyme shows 23.2% of the activity with 2-hydroxybenzyl alcohol) [Chrysomela tremula]; belongs to the GMC oxidoreductase family (GMC: glucose-methanol-choline) [Chrysomela tremula, Chrysomela populi]
Inhibitors (-): 2-hydroxybenzyl alcohol (substrate inhibition at concentrations of about 250 mM) [Chrysomela populi, Chrysomela tremula]
KM: 28 mM for 2-hydroxybenzyl alcohol (pH 6.0) [Chrysomela populi]; 40 mM for 2-hydroxybenzyl alcohol (pH 6.0) [Chrysomela tremula]
Specific activity: cloning and microsequencing of peptides, substrate specificity of recombinant and native enzyme, phylogeny and comparison of sequence similarities [Chrysomela populi]; cloning and microsequencing of peptides, substrate specificity of recombinant in comparison with native enzyme, phylogeny and comparison of sequence similarities [Chrysomela tremula]
Localisation: extracellular [Chrysomela tremula, Chrysomela populi]
Source tissue: adult [Chrysomela tremula, Chrysomela populi]; exocrine glandular secretion (from larva) [Chrysomela tremula, Chrysomela populi]; larva [Chrysomela tremula, Chrysomela populi]
Post-translational modification: glycoprotein [Chrysomela tremula]; glycoprotein (presence of hybrid type structures (GlcNAc Man5-6 GlcNAc2)) [Chrysomela populi]; glycoprotein (N-glycosylation predicted by data obtained from microsequencing) [Chrysomela tremula, Chrysomela populi]
Subunits: x * 80000, SDS-PAGE [Chrysomela tremula, Chrysomela populi]; x * 66700, CpSAP without signal peptide, calculated from sequence [Chrysomela populi]; x * 67100, CtSAO without signal peptide, calculated from sequence [Chrysomela tremula]
Molecular weight: apparent mass of about 80 kDa determined by SDS-PAGE, molecular mass of 67.7 kDa deduced from sequence [Chrysomela populi]; 66700 Da (x * 66700, CpSAP without signal peptide, calculated from sequence) [Chrysomela populi]; 67100 Da (x * 67100, CtSAO without signal peptide, calculated from sequence) [Chrysomela tremula]; 67700 Da (deduced from sequence) [Chrysomela tremula, Chrysomela populi]; 80000 Da (apparent mass of about 80 kDa determined by SDS-PAGE) [Chrysomela tremula, Chrysomela populi]
pI: 6.1 (calculated from sequence) [Chrysomela populi]
Cloning: expression in Escherichia coli [Chrysomela tremula, Chrysomela populi]; expression of the constructs encoding CpSAO in Escherichia coli BL21(DE3) results in the formation of insoluble inclusion bodies. The expression construct is coexpressed with the plasmid pREP4-groESL, encoding chaperonine proteins of the Hsp60 family (GroEL and GroES). Coexpression at 15°C for 16 h results in the formation of soluble recombinant SAO [Chrysomela populi]; expression of the constructs encoding CtSAO in Escherichia coli BL21(DE3) results in the formation of insoluble inclusion bodies. The expression construct is coexpressed with the plasmid pREP4-groESL, encoding chaperonine proteins of the Hsp60 family (GroEL and GroES). Coexpression at 15°C for 16 h results in the formation of soluble recombinant SAO [Chrysomela tremula]
Purification: gel filtration [Chrysomela tremula, Chrysomela populi]
Names used: CpSAO [Chrysomela populi]; CtSAO [Chrysomela tremula]; salicyl alcohol oxidase [Chrysomela tremula, Chrysomela populi]

Ferreira, P.; Hernandez-Ortega, A.; Herguedas, B.; Martinez, A.T.; Medina, M. Aryl-alcohol oxidase involved in lignin degradation: a mechanistic study based on steady and pre-steady state kinetics and primary and solvent isotope effects with two alcohol substrates (2009), J. Biol. Chem., 284, 24840-24847.
Organisms: Pleurotus eryngii
Protein: aao (O94219)
Reaction and mechanism: an aromatic primary alcohol + O2 = an aromatic aldehyde + H2O2 (a sequential mechanism in which O2 reacts with reduced enzyme before release of the aldehyde product, the AAO reductive half-reaction is essentially irreversible and rate limiting during catalysis, a synchronous mechanism in which hydride transfer from substrate alpha-carbon to FAD and proton abstraction from hydroxyl occur simultaneously, reaction mechanism, overview. The AAO catalytic mechanism proceeds via electrophilic attack and direct transfer of a hydride to the flavin)
Natural substrates and products: 2,4-hexadien-1-ol + O2 -> ?; 4-anisyl alcohol + O2 -> 4-anisaldehyde + H2O2 (the substrate is an extracellular fungal metabolite)
Substrates and products: 3-fluorobenzyl alcohol + O2 -> ?; 4-anisyl alcohol + O2 -> 4-anisaldehyde + H2O2
Cofactors: FAD
Inhibitors (-): 4-anisic acid (competitive)
Ki: inhibition kinetics; 0.08 mM for 4-anisic acid (pH 6.0, 25°C, recombinant enzyme)
KM: steady and pre-steady state kinetics and primary and solvent isotope effects of the substrates, overview; 0.017 mM for O2 (with 3-fluorobenzyl alcohol, 25°C, pH 6.0, recombinant enzyme); 0.025 mM for 4-anisyl alcohol (25°C, pH 6.0, recombinant enzyme); 0.091 mM for 2,4-hexadien-1-ol (25°C, pH 6.0, recombinant enzyme); 0.232 mM for O2 (with 2,4-hexadien-1-ol, 25°C, pH 6.0, recombinant enzyme); 0.348 mM for O2 (with 4-anisyl alcohol, 25°C, pH 6.0, recombinant enzyme)
kcat: 129 s-1 for 4-anisyl alcohol (25°C, pH 6.0, recombinant enzyme); 161 s-1 for 2,4-hexadien-1-ol (25°C, pH 6.0, recombinant enzyme)
Function: metabolism (aryl-alcohol oxidase, AAO, participates in fungal degradation of lignin, a process of high ecological and biotechnological relevance, by providing the hydrogen peroxide required by ligninolytic peroxidases, mechanism, overview); physiological function (aryl-alcohol oxidase, AAO, participates in fungal degradation of lignin, a process of high ecological and biotechnological relevance, by providing the hydrogen peroxide required by ligninolytic peroxidases, mechanism, overview)
pH optimum: 6 (assay at)
pH range: 4-9 (AAO shows no pH dependence of kcat or catalytic efficiency for the substrates analyzed, AAO is unstable above pH 9.0)
Temperature optimum: 25 °C (assay at)
pH stability: 9 (stable up to, unstable above)
Cloning: expression of the mature enzyme in Escherichia coli
Purification: recombinant mature enzyme from Escherichia coli by anion exchange chromatography
Names used: AAO; the enzyme belongs to the the glucose-methanol-choline oxidase, GMC, family of oxidoreductases

Munteanu, F.; Ferreira, P.; Ruiz-Duenas, F.; Martinez, A.; Cavaco-Paulo, A. ioelectrochemical investigations of aryl-alcohol oxidase from Pleurotus eryngii (2008), J. Electroanal. Chem., 618, 83-86.
Organisms: Pleurotus eryngii
Natural substrates and products: AAO is able to catalyze the oxidative dehydrogenation of a wide range of aromatic and aliphatic primary polyunsaturated alcohols
Substrates and products: anisyl alcohol + O2 -> anisaldehyde + H2O2; benzyl alcohol + O2 -> benzaldehyde + H2O2; during catalysis the non-covalently bound FAD cofactor is reduced by the substrate and subsequently reoxidized by molecular oxygen to yield hydrogen peroxide. The AAO substrate-binding pocket is located on the si side of the flavin ring and connected to the exposed surface by a hydrophobic substrate access channel. Two putative catalytic histidines, H502 and H546, are essential in AAO activity as a possible general bases in AAO catalysis. Residue F501, located near of cofactor and the putative catalytic histidines, is also involved in substrate oxidation by AAO; veratryl alcohol + O2 -> ? + H2O2
Cofactors: FAD (a flavoenzyme)
KM: MichaelisMenten kinetics and redox potentials of wild-type and mutant enzymes, overview; 0.027 mM for veratryl alcohol (wild-type enzyme expressed in Emericella nidulans); 0.044 mM for veratryl alcohol (mutant F501A expressed in Emericella nidulans); 0.05 mM for veratryl alcohol (wild-type enzyme expressed in Escherichia coli); 0.051 mM for benzyl alcohol (mutant F501A expressed in Emericella nidulans); 0.108 mM for anisyl alcohol (mutant F501A expressed in Emericella nidulans); 0.12 mM for anisyl alcohol (mutant F501Y expressed in Emericella nidulans); 0.123 mM for veratryl alcohol (mutant F501Y expressed in Emericella nidulans); 0.189 mM for benzyl alcohol (mutant F501Y expressed in Emericella nidulans); 0.39 mM for benzyl alcohol (wild-type enzyme expressed in Escherichia coli); 0.794 mM for anisyl alcohol (wild-type enzyme expressed in Escherichia coli); 0.836 mM for anisyl alcohol (wild-type enzyme expressed in Emericella nidulans); 0.947 mM for benzyl alcohol (wild-type enzyme expressed in Emericella nidulans)
Function: physiological function (aryl-alcohol oxidase provides hydrogen peroxide necessary for peroxidase activity during lignin biodegradation)
Localisation: extracellular
Variants: F501A (site-directed mutagenesis, kinetics and redox potential compared to the wild-type enzyme, overview); F501Y (site-directed mutagenesis, kinetics and redox potential compared to the wild-type enzyme, overview); wild-type and mutant enzymes are adsorbed on graphite electrodes or with the enzymes in solution using glassy carbon electrode as working electrode, activity analysis, overview
Subunits: the molecular model of AAO from Pleurotus eryngii, PDB entry 1QJN, shows that it is a globular protein with common features with the overall structure topology of the other members of glucose-methanol-choline oxidoreductases family
Cloning: expression of wild-type enzyme in Escherichia coli, expression of wild-type and mutant enzymes in Emericella nidulans
Names used: AAO; the enzyme belongs to the glucose-methanol-choline oxidoreductases, GMC, family

Fernandez, I.S.; Ruiz-Duenas, F.J.; Santillana, E.; Ferreira, P.; Martinez, M.J.; Martinez, A.T.; Romero, A. Novel structural features in the GMC family of oxidoreductases revealed by the crystal structure of fungal aryl-alcohol oxidase (2009), Acta Crystallogr. Sect. D, 65, 1196-1205.
Organisms: Pleurotus eryngii
Protein: aao (O94219)
Natural substrates and products: 4-anisyl alcohol + O2 -> 4-anisyl aldehyde + H2O2 (preferred substrate)
Cofactors: FAD (the enzyme possesses a noncovalently bound FAD cofactor)
Subunits: monomer (x-ray crystallography)
Crystal structure: sitting drop vapor diffusion method, using 1 M Li2SO4, 0.1 M bis-Tris propane pH 7.4
Cloning: expressed in Escherichia coli
Names used: AAO

Kumar, V.V.; Rapheal, V.S. Induction and purification by three-phase partitioning of aryl alcohol oxidase (AAO) from Pleurotus ostreatus (2011), Appl. Biochem. Biotechnol., 163, 423-432.
Organisms: Pleurotus ostreatus
Substrates and products: 4-anisyl alcohol + O2 -> 4-anisaldehyde + H2O2 (best substrate); benzyl alcohol + O2 -> benzaldehyde + H2O2; veratryl alcohol + O2 -> veratraldehyde + H2O2
Cofactors: FAD
KM: 0.6 mM for veratryl alcohol (pH 6.0, 40°C)
Specific activity: 0.155 µmol/min/mg (crude enzyme, using veratryl alcohol as substrate, at pH 6.0, 40°C); 1.58 µmol/min/mg (after 10.19fold purification, using veratryl alcohol as substrate, at pH 6.0, 40°C)
Function: physiological function (aryl alcohol oxidase is involved in lignin degradation)
Expression: up-regulated (compared with the control, inducers increased the AAO production in Pleurotus ostreatus in the following order: L-tyrosine (5 mM) > veratryl alcohol (7 mM) > benzyl alcohol (10 mM) > L-phenylalanine (5 mM) > 4-anisyl alcohol (9 mM))
Molecular weight: 67000 Da (gel filtration)
pH optimum: 5.5-6
pH range: 4-7 (the enzyme displays over 63% of its activity in the pH range of 4.0-7.0. A further increase of these pH values decreases the relative activity to 17%)
Temperature optimum: 40 °C
Temperature range: 30-60 °C (the enzyme completely loses its activity at 60°C)
Purification: three-phase partitioning with 30% (w/v) of ammonium sulfate and t-butanol (1:1 ratio)
Names used: AAO; aryl alcohol oxidase

Ferreira, P.; Hernandez-Ortega, A.; Herguedas, B.; Rencoret, J.; Gutierrez, A.; Martinez, M.J.; Jimenez-Barbero, J.; Medina, M.; Martinez, A.T. Kinetic and chemical characterization of aldehyde oxidation by fungal aryl-alcohol oxidase (2010), Biochem. J., 425, 585-593.
Organisms: Pleurotus eryngii
Protein: aao (O94219)
Substrates and products: 2,4-hexadien-1-ol + O2 -> 2,4-hexadienal + H2O2; 2,4-hexadienal + O2 -> 2,4-hexadienoate + H2O2; 3,4-difluorobenzaldehyde + O2 -> 3,4-difluorobenzoic acid + H2O2; 3,4-difluorobenzaldehyde + O2 <=> 3,4-difluorobenzoic acid + H2O2; 3-chloro-4-anisaldehyde + O2 <=> 3-chloro-4-anisic acid + H2O2; 3-chloro-4-anisyl alcohol + O2 -> 3-chloro-4-anisaldehyde + H2O2; 3-chlorobenzaldehyde + O2 <=> 3-chlorobenzoic acid + H2O2; 3-chlorobenzyl alcohol + O2 -> 3-chlorobenzaldehyde + H2O2; 3-fluorobenzaldehyde + O2 <=> 3-fluorobenzoic acid + H2O2; 3-fluorobenzyl alcohol + O2 -> 3-fluorobenzaldehyde + H2O2; 4-anisaldehyde + O2 <=> 4-anisic acid + H2O2; 4-anisyl alcohol + O2 -> 4-anisaldehyde + H2O2; 4-chlorobenzaldehyde + O2 <=> 4-chlorobenzoic acid + H2O2; 4-chlorobenzyl alcohol + O2 -> 4-chlorobenzaldehyde + H2O2; 4-fluorobenzaldehyde + O2 <=> 4-fluorobenzoic acid + H2O2; 4-fluorobenzyl alcohol + O2 -> 4-fluorobenzaldehyde + H2O2; 4-nitrobenzaldehyde + O2 -> 4-nitrobenzoic acid + H2O2; 4-nitrobenzaldehyde + O2 <=> 4-nitrobenzoic acid + H2O2; benzaldehyde + O2 <=> benzoic acid + H2O2; benzyl alcohol + O2 -> benzaldehyde + H2O2; AAO typically oxidizes aromatic alcohols to the corresponding aldehydes. However, the enzyme can also oxidize aromatic aldehydes to the corresponding acids; veratraldehyde + O2 <=> veratric acid + H2O2; veratryl alcohol + O2 -> veratraldehyde + H2O2
Cofactors: FAD
KM: 0.7 mM for 4-anisaldehyde (wild type enzyme, at 24°C, 0.1 M sodium phosphate buffer, pH 6.0); 0.7 mM for 3-chloro-4-anisaldehyde (wild type enzyme, at 24°C, 0.1 M sodium phosphate buffer, pH 6.0); 0.8 mM for 4-anisaldehyde (mutant enzyme Y92F, wild type enzyme, at 24°C, 0.1 M sodium phosphate buffer, pH 6.0); 1.5 mM for 3-Chlorobenzaldehyde (wild type enzyme, at 24°C, 0.1 M sodium phosphate buffer, pH 6.0); 2 mM for 4-nitrobenzaldehyde (mutant enzyme Y92F, wild type enzyme, at 24°C, 0.1 M sodium phosphate buffer, pH 6.0); 2.2 mM for 3-Fluorobenzaldehyde (wild type enzyme, at 24°C, 0.1 M sodium phosphate buffer, pH 6.0); 3 mM for 3,4-difluorobenzaldehyde (wild type enzyme, at 24°C, 0.1 M sodium phosphate buffer, pH 6.0); 4.7 mM for 4-Chlorobenzaldehyde (wild type enzyme, at 24°C, 0.1 M sodium phosphate buffer, pH 6.0); 4.9 mM for 4-Fluorobenzaldehyde (wild type enzyme, at 24°C, 0.1 M sodium phosphate buffer, pH 6.0); 5 mM for 4-nitrobenzaldehyde (wild type enzyme, at 24°C, 0.1 M sodium phosphate buffer, pH 6.0); 7 mM for benzaldehyde (wild type enzyme, at 24°C, 0.1 M sodium phosphate buffer, pH 6.0); 8 mM for veratraldehyde (wild type enzyme, at 24°C, 0.1 M sodium phosphate buffer, pH 6.0); 13 mM for 2,4-hexadienal (wild type enzyme, at 24°C, 0.1 M sodium phosphate buffer, pH 6.0)
kcat: 0.012 s-1 for 4-anisaldehyde (mutant enzyme Y92F, wild type enzyme, at 24°C, 0.1 M sodium phosphate buffer, pH 6.0); 0.05 s-1 for 4-anisaldehyde (wild type enzyme, at 24°C, 0.1 M sodium phosphate buffer, pH 6.0); 0.057 s-1 for 3-chloro-4-anisaldehyde (wild type enzyme, at 24°C, 0.1 M sodium phosphate buffer, pH 6.0); 0.13 s-1 for veratraldehyde (wild type enzyme, at 24°C, 0.1 M sodium phosphate buffer, pH 6.0); 0.33 s-1 for 2,4-hexadienal (wild type enzyme, wild type enzyme, at 24°C, 0.1 M sodium phosphate buffer, pH 6.0); 0.367 s-1 for 4-Fluorobenzaldehyde (wild type enzyme, at 24°C, 0.1 M sodium phosphate buffer, pH 6.0); 0.5 s-1 for benzaldehyde (wild type enzyme, at 24°C, 0.1 M sodium phosphate buffer, pH 6.0); 0.85 s-1 for 3-Chlorobenzaldehyde (wild type enzyme, at 24°C, 0.1 M sodium phosphate buffer, pH 6.0); 0.867 s-1 for 3,4-difluorobenzaldehyde (wild type enzyme, at 24°C, 0.1 M sodium phosphate buffer, pH 6.0); 0.883 s-1 for 3-Fluorobenzaldehyde (wild type enzyme, at 24°C, 0.1 M sodium phosphate buffer, pH 6.0); 1.05 s-1 for 4-Chlorobenzaldehyde (wild type enzyme, at 24°C, 0.1 M sodium phosphate buffer, pH 6.0); 1.21 s-1 for 4-nitrobenzaldehyde (mutant enzyme Y92F, wild type enzyme, at 24°C, 0.1 M sodium phosphate buffer, pH 6.0); 1.633 s-1 for 4-nitrobenzaldehyde (wild type enzyme, at 24°C, 0.1 M sodium phosphate buffer, pH 6.0)
kcat/KM: 0.013 mM-1 s-1 for 4-anisaldehyde (mutant enzyme Y92F, wild type enzyme, at 24°C, 0.1 M sodium phosphate buffer, pH 6.0); 0.0167 mM-1 s-1 for veratraldehyde (wild type enzyme, at 24°C, 0.1 M sodium phosphate buffer, pH 6.0); 0.025 mM-1 s-1 for 2,4-hexadienal (wild type enzyme, at 24°C, 0.1 M sodium phosphate buffer, pH 6.0); 0.073 mM-1 s-1 for benzaldehyde (wild type enzyme, at 24°C, 0.1 M sodium phosphate buffer, pH 6.0); 0.075 mM-1 s-1 for 4-Fluorobenzaldehyde (wild type enzyme, at 24°C, 0.1 M sodium phosphate buffer, pH 6.0); 0.085 mM-1 s-1 for 3-chloro-4-anisaldehyde (wild type enzyme, at 24°C, 0.1 M sodium phosphate buffer, pH 6.0); 0.087 mM-1 s-1 for 4-anisaldehyde (wild type enzyme, at 24°C, 0.1 M sodium phosphate buffer, pH 6.0); 0.223 mM-1 s-1 for 4-Chlorobenzaldehyde (wild type enzyme, at 24°C, 0.1 M sodium phosphate buffer, pH 6.0); 0.282 mM-1 s-1 for 3,4-difluorobenzaldehyde (wild type enzyme, at 24°C, 0.1 M sodium phosphate buffer, pH 6.0); 0.315 mM-1 s-1 for 4-nitrobenzaldehyde (wild type enzyme, at 24°C, 0.1 M sodium phosphate buffer, pH 6.0); 0.407 mM-1 s-1 for 3-Fluorobenzaldehyde (wild type enzyme, at 24°C, 0.1 M sodium phosphate buffer, pH 6.0); 0.597 mM-1 s-1 for 4-nitrobenzaldehyde (mutant enzyme Y92F, wild type enzyme, at 24°C, 0.1 M sodium phosphate buffer, pH 6.0); 0.643 mM-1 s-1 for 3-Chlorobenzaldehyde (wild type enzyme, at 24°C, 0.1 M sodium phosphate buffer, pH 6.0)
Function: physiological function (aryl-alcohol oxidase provides H2O2 for lignin biodegradation)
Variants: H502S (the mutant shows much lower activities on 4-nitrobenzaldehyde (340fold activity decrease) than the wild type enzyme); H546S (the mutant shows much lower activities on 4-nitrobenzaldehyde (670fold activity decrease) than the wild type enzyme); Y92F (the mutation causes a 5fold reduction in the p-anisaldehyde kcat value)
Cloning: expressed in Escherichia coli
Names used: AAO

Lupo, S.; Perez, A.; Martinez, S.; Simeto, S.; Rivas, F.; Bettucci, L. In vitro characterization of Inocutis jamaicensis and experimental inoculation of Eucalyptus globulus standing trees (2009), Forest Pathol., 39, 293-303.
Organisms: Inocutis jamaicensis
Organism: no activity in

Hernandez-Ortega, A.; Ferreira, P.; Martinez, A.T. Fungal aryl-alcohol oxidase: a peroxide-producing flavoenzyme involved in lignin degradation (2012), Appl. Microbiol. Biotechnol., 93, 1395-1410.
Organisms: Bjerkandera adusta, Botrytis cinerea, Fusarium solani, Phanerodontia chrysosporium, Postia placenta, Trametes versicolor, Pleurotus eryngii, Rigidoporus microporus
Protein: aao (O94219) [Pleurotus eryngii]; syn. Fomes lignosus [Rigidoporus microporus]
Reaction and mechanism: an aromatic primary alcohol + O2 = an aromatic aldehyde + H2O2 (catalytic mechanism with catalytic cycle including two half-reactions, overview. Proton transfer to His502 acting as a base, His546 plays a role in alcohol binding. Phe501 forces O2 to approach the flavin C4a, and His502 yielding hydrogen peroxide and the reoxidized flavin) [Pleurotus eryngii]
Natural substrates and products: 2,4-dimethoxybenzyl alcohol + O2 <=> 2,4-dimethoxybenzaldehyde + H2O2 [Pleurotus eryngii]; 2-naphthylmethanol + O2 <=> 2-naphthaldehyde + H2O2 (best substrate) [Pleurotus eryngii]; 3-methoxybenzyl alcohol + O2 <=> 3-methoxybenzaldehyde + H2O2 [Pleurotus eryngii]; 4-hydroxy-3-methoxybenzyl alcohol + O2 <=> 4-hydroxy-3-methoxybenzaldehyde + H2O2 [Pleurotus eryngii]; 4-hydroxybenzyl alcohol + O2 <=> 4-hydroxybenzaldehyde + H2O2 [Pleurotus eryngii]; 4-methoxybenzyl alcohol + O2 <=> 4-methoxybenzaldehyde + H2O2 (high activity, 4-methoxybenzyl alcohol, is one of the best substrates of AAO, and 4-methoxybenzaldehyde (4-anisaldehyde) is the main extracellular aromatic metabolite in Pleurotus species) [Pleurotus eryngii]; 4-methoxycinnamyl alcohol + O2 <=> 4-methoxycinnamaldehyde + H2O2 [Pleurotus eryngii]; 4-nitrobenzyl alcohol + O2 <=> 4-nitrobenzaldehyde + H2O2 [Pleurotus eryngii]; cinnamyl alcohol + O2 <=> cinnamaldehyde + H2O2 (high activity) [Pleurotus eryngii]; AAO substrates in lignin degradation can include both lignin-derived compounds and aromatic fungal metabolites. The former are phenolic aromatic aldehydes and acids being reduced to alcohol substrates by aryl-alcohol dehydrogenases (EC 1.1.1.90) and aryl-aldehyde dehydrogenases (E.C.1.2.1.29) , respectively [Trametes versicolor, Fusarium solani, Phanerodontia chrysosporium, Botrytis cinerea, Bjerkandera adusta, Rigidoporus microporus, Pleurotus eryngii, Postia placenta]; veratryl alcohol + O2 <=> veratraldehyde + H2O2 [Pleurotus eryngii]
Substrates and products: 2-naphthylmethanol + O2 <=> 2-naphthaldehyde + H2O2 [Pleurotus eryngii]; 4-methoxybenzyl alcohol + O2 <=> 4-methoxybenzaldehyde + H2O2 [Pleurotus eryngii]; cinnamyl alcohol + O2 <=> cinnamaldehyde + H2O2 [Pleurotus eryngii]; AAO efficiently oxidizes phenolic benzylic alcohols, e.g. benzylic, p-methoxybenzylic, veratrylic, and vanillylic compounds, extracellular AAO oxidizes aryl alcohols to aldehydes and eventually to acids [Bjerkandera adusta]; extracellular AAO oxidizes aryl alcohols to aldehydes and eventually to acids [Trametes versicolor, Fusarium solani, Phanerodontia chrysosporium, Botrytis cinerea, Rigidoporus microporus, Postia placenta]; substrate specificity, overview. AAO also shows some activity on aromatic aldehydes, the highest activity on 4-nitrobenzaldehyde being about 5% of the activity for benzyl alcohol. Extracellular AAO oxidizes aryl alcohols to aldehydes and eventually to acids, AAO efficiently oxidizes phenolic benzylic alcohols, e.g. benzylic, p-methoxybenzylic, veratrylic, and vanillylic compounds [Pleurotus eryngii]
Cofactors: FAD (the FAD-binding domain composed of four separate subregions, containing the ADP-binding betaalphabeta motif that is not only characteristic for the GMC oxidoreductases but conserved among many FAD-binding proteins) [Trametes versicolor, Fusarium solani, Phanerodontia chrysosporium, Botrytis cinerea, Bjerkandera adusta, Rigidoporus microporus, Pleurotus eryngii, Postia placenta]
Metals and ions: Cu2+ (required for catalysis) [Phanerodontia chrysosporium]
KM: mechanism for alcohol oxidation, i.e the reductive half-reaction, and kinetics, including substrate and solvent kinetic isotope effects, hydride transfer from substrate Calpha to flavin N5 concerted with proton abstraction from alpha-hydroxyl by a catalytic base [Pleurotus eryngii]
Function: evolution (the enzyme belongs to the glucose methanol choline oxidase superfamily, structure-function analysis and phylogenetic tree, overview) [Trametes versicolor, Fusarium solani, Phanerodontia chrysosporium, Botrytis cinerea, Bjerkandera adusta, Rigidoporus microporus, Pleurotus eryngii, Postia placenta]; structure-function relationship and analysis, overview. His502 activates the alcohol substrate by proton abstraction. Alcohol docking at the buried AAO active site results in only one catalytically relevant position for concerted transfer, with the pro-R alpha-hydrogen at distance for hydride abstraction, the enzyme shows hydride-transfer stereoselectivity [Pleurotus eryngii]; physiological function (the enzyme is part of the extracellular enzymatic machinery of the fungus to degrade lignin. The secreted, extracellular oxidase generates H2O2 for extracellular peroxidases) [Phanerodontia chrysosporium]; physiological function (the enzyme is part of the extracellular enzymatic machinery of the fungus to degrade lignin. The secreted, extracellular oxidase generates H2O2 for extracellular peroxidases. O2 activation by Pleurotus eryngii AAO takes place during the redox-cycling of 4-methoxylated benzylic metabolites secreted by the fungus. AAO provides a continuous supply of H2O2 by redox cycling phenolic benzylic alcohol compounds, in collaboration with mycelium dehydrogenases) [Pleurotus eryngii]
Localisation: extracellular [Trametes versicolor, Fusarium solani, Phanerodontia chrysosporium, Botrytis cinerea, Bjerkandera adusta, Rigidoporus microporus, Pleurotus eryngii, Postia placenta]
Source tissue: the enzyme is found in the hyphal sheath (formed by secreted polysaccharide) during wheat straw degradation by Pleurotus eryngii under solid-state fermentation conditions. The enzyme shows initial location on the hyphal surface, but can penetrate degraded cell walls of phloem and parenchyma, and also the more lignified sclerenchymatic tissues [Pleurotus eryngii]
Variants: H502A (site-directed mutagenesis, the mutant shows 3000fold and 1800fold decreased kcat and kred compared to the wild-type enzyme) [Pleurotus eryngii]
Subunits: monomer [Trametes versicolor, Fusarium solani, Phanerodontia chrysosporium, Botrytis cinerea, Bjerkandera adusta, Rigidoporus microporus, Postia placenta]; monomer (structure-function relationship and analysis, structure comparison, overview) [Pleurotus eryngii]
Cloning: DNA and amino acid sequence determination and analysis, sequence comparison, phylogenetic tree [Trametes versicolor, Fusarium solani, Phanerodontia chrysosporium, Botrytis cinerea, Bjerkandera adusta, Rigidoporus microporus, Postia placenta]; DNA and amino acid sequence determination and analysis, sequence comparison, phylogenetic tree, recombinant expression in Escherichia coli [Pleurotus eryngii]
Application: synthesis (due to hydride-transfer stereoselectivity and specificity on substituted aldehydes, the enzyme is useful for flavor production and in production of chiral compounds. Flavor synthesis and enzyme stereoselectivity, overview) [Pleurotus eryngii]
Names used: AAO [Trametes versicolor, Fusarium solani, Phanerodontia chrysosporium, Botrytis cinerea, Bjerkandera adusta, Rigidoporus microporus, Pleurotus eryngii, Postia placenta]